Automatic matches of the figure's words to Homo sapiens gene names (unchecked): MIR613, FN1, MTOR

Caption: miR-613 overexpression and FN1 silencing inactivated the AKT signaling pathway to inhibit invasion, migration, and angiogenesis in NPC, corresponding to down-regulated Bcl-2, MMP-2, MMP-9, VEGF, and CD31 as well as decreased the ratio of Bcl-2/Bax and increased expression of Cleaved-caspase3.
Paper: microRNA-613 exerts anti-angiogenic effect on nasopharyngeal carcinoma cells through inactivating the AKT signaling pathway by down-regulating FN1. Ru Gao, et al. Biosci Rep. 2019 Jul 31;39(7):BSR20182196. PMC6620386, F8
Pathway figure: microRNA-613 exerts anti-angiogenic effect on nasopharyngeal carcinoma cells through inactivating the AKT signaling pathway by down-regulating FN1
